# 12-Ethyl-8-isobutylbacteriochlorophyllide d
KEGG compound C21434

[Properties]
  Formula: C36H40MgN4O4
  Exact mass: 616.2900
  Mol weight: 617.03

[Reactions]
  12-Ethyl-8-isobutyl-3-vinylbacteriochlorophyllide d + H2O <=> 12-Ethyl-8-isobutylbacteriochlorophyllide d (R11513, EC 4.2.1.169)

[Pathways]
  Porphyrin metabolism (map00860)

[Cross-references]
  PubChem: 329728057
